Caption: Effect of the SNP variant (Q141K) on the protein expression level and degradation of ABCG2. (A) The ABCG2 wild type (WT) protein has glutamine residue at amino acid position 141. To assess the effect of Q141K variant on the protein expression level, Flp-In-293 cells expressing WT and the Q141K variant were incubated in the absence or presence of MG132 (2 μM) for 24 h. ABCG2 WT and Q141 variant proteins were analyzed by immunoblotting with the ABCG2-specific monoclonal antibody (BXP-21) after PNGase F treatment. The glyceraldehyde-3-phosphate dehydrogenase (GAPDH) protein level was analyzed by GAPDH-specific antibody. The signal intensity ratio (ABCG2/GAPDH) was normalized to the control level. Data are expressed as means ± S.D. in triplicate experiments []. (B) Correctly processed ABCG2 WT protein is destined to reach the plasma membrane and is then degraded by the endosome-lysosome pathway after remaining in the plasma membrane domain for a certain period. In contrast, the ABCG2 Q141K variant protein is recognized as a misfolded form and then undergoes ubiquitination-mediated proteasomal degradation. Bafilomycin A1 (BMA) and MG132 inhibit lysosomal and proteasomal degradation, respectively.
Paper: Metabolic Interactions of Purine Derivatives with Human ABC Transporter ABCG2: Genetic Testing to Assess Gout Risk. Toshihisa Ishikawa, et al. Pharmaceuticals (Basel). 2013 Nov;6(11):1347-1360. PMC3854015, F5
Pathway figure: Effect of the SNP variant (Q141K) on the protein expression level and degradation of ABCG2
